Caption: Schematic representation of the crosstalk between the Wnt and FGF signaling pathways in fibroblasts. For additional explanation, please see text.
Paper: Feedback Activation of Basic Fibroblast Growth Factor Signaling via the Wnt/β-Catenin Pathway in Skin Fibroblasts. Xu Wang, et al. Front Pharmacol. 2017;8:32. PMC5289949, F8
Pathway figure: The crosstalk between the Wnt and FGF signaling pathways in fibroblasts
